Caption: Hydrogenotrophic methanogenesis pathway underlying microbial CO2 biomethanation. (reprinted from Kurth et al.211 licensed under CC BY 4.0.)
Paper: Microbial processes in geological carbon sequestration: Mechanisms, methods, and engineering implications. Liangchao Huang, et al. iScience. 2026 Jun 19;29(6). PMC13186083, F15
Pathway figure: Hydrogenotrophic methanogenesis pathway underlying microbial CO2 biomethanation
